Organism: Arabidopsis thaliana
Source: AraCyc PMN 17

Reaction steps:
1. UDP-α-D-glucose + H2O + 2 NAD+ => UDP-α-D-glucuronate + 2 NADH + 3 H+ (EC 1.1.1.22)
   enzyme: UDP-glucose 6-dehydrogenase, encoded by AT5G15490, AT3G01010, AT3G29360, AT1G26570, AT5G39320
2. UDP-α-D-glucose <=> UDP-α-D-galactose (EC 5.1.3.2)
   enzyme: UDP-glucose 4-epimerase, encoded by UGE1 (AT1G12780.1); inhibited by NADH, UDP-α-D-glucuronate (competitive), UDP-L-arabinose (competitive), UDP (competitive), GTP
   enzyme: UDP-glucose 4-epimerase, encoded by UGE3 (AT1G63180.1), AT3G28530
   enzyme: galactokinase, encoded by AGK1 (AT3G06580); evidence: PMID 9225860, 19509290. Note: Galactokinase is the first committed enzyme of the Leloir pathway of D-galactose metabolism (galactose degradation I (Leloir pathway)). It allows the conversion of galactose into galactose-1-phosphate. Galactose-1-phosphate is known to be interfere with the metabolism of D-hexoses and is a possible cause of galactose toxicity in plants; it has therefore been proposed that galactokinase plays an important role in the regulation of hexose metabolism. The Arabidopsis thaliana AGK1 gene was shown to complement a Saccharomyces cerevisiae Δgal1 galactokinase mutant [PMID 9225860] and its direct activit has been demonstrated in vitro [PMID 19509290].
3. H+ + UDP-α-D-glucuronate => UDP-D-apiose + CO2 (EC 4.1.1)
   enzyme: UDP-D-apiose synthase, encoded by AXS1 (AT2G27860.1); activated by NAD+ (allosteric); inhibited by UDP-α-D-galacturonate, UDP, UDP-α-D-xylose, NADH (allosteric)
4. UDP-α-D-glucuronate <=> UDP-α-D-galacturonate (EC 5.1.3.6)
   enzyme: UDP-glucuronate 4-epimerase, encoded by GAE6 (AT3G23820); evidence: PMID 15247385. Note: The enzyme encoded by Arabidopsis GAE6 is similar to that encoded by GAE1, which has been shown to have UDP-glucuronate 4-epimerase activity [PMID 15247385]. It was reported that this gene also encodes a protein with UDP-glucuronate 4-epimerase activity although the data was not shown [PMID 15247385].
   enzyme: UDP-glucuronate 4-epimerase, encoded by GAE5 (AT4G12250); evidence: PMID 15247385. Note: The enzyme encoded by Arabidopsis GAE5 is similar to that encoded by GAE1, which has been shown to have UDP-glucuronate 4-epimerase activity [PMID 15247385]. Although it has been postulated that GAE5 also has this activity, this assessment has not been experimentally verified.
   enzyme: UDP-glucuronate 4-epimerase, encoded by GAE2 (AT1G02000); evidence: PMID 15247385. Note: The enzyme encoded by Arabidopsis GAE2 is similar to that encoded by GAE1, which has been shown to have UDP-glucuronate 4-epimerase activity [PMID 15247385]. Although it has been postulated that GAE2 also has this activity, this assessment has not been experimentally verified.
   enzyme: UDP-glucuronate 4-epimerase, encoded by GAE1 (AT4G30440); inhibited by UDP-α-D-xylose; evidence: PMID 15247385. Note: The Arabidopsis thaliana gene GAE1 was heterologously expressed in the yeast Pichia pastoris. Crude extracts of the recombinant yeast were shown to catalyze the 4-epimerization of UDP-glucuronate and UDP-galacturonate [PMID 15247385].
   enzyme: UDP-glucuronate 4-epimerase, encoded by GAE3 (AT4G00110); evidence: PMID 15247385. Note: The enzyme encoded by Arabidopsis GAE3 is similar to that encoded by GAE1, which has been shown to have UDP-glucuronate 4-epimerase activity [PMID 15247385]. Although it has been postulated that GAE3 also has this activity, this assessment has not been experimentally verified.
5. UDP-α-D-glucuronate + H+ => UDP-α-D-xylose + CO2 (EC 4.1.1.35)
   enzyme: UDP-glucuronate decarboxylase, encoded by AT2G47650; evidence: PMID 11554483
   enzyme: UDP-glucuronate decarboxylase, encoded by AT3G46440, AT2G28755, AT2G28760, AT1G08200
   enzyme: UDP-glucuronate decarboxylase, encoded by UXS1 (AT3G53520); evidence: PMID 12481102. Note: The Nicotiana tabacum UXS1 gene encodes a protein (AtUXS1) with UDP-glucuronate decarboxylase activity [PMID 12481102], involved in the conversion of UDP-glucuronate (UDP-GlcA) into UDP-xylose (UDP-Xyl). This enzyme possesses a hydrophobic N-terminal domain thought to anchor the protein in endomembranes; the C-terminus moiety of the protein supposedly faces the lumen of endomembrane compartments [PMID 12481102]. AtUXS1 has a very high substrate specificity for UDP-GlcA. UDP-glucose, UDP-galactose, UDP-mannose, GDP-glucose, GDP-mannose and UDP-galacturonate were not used as substrates [PMID 12481102]. This enzyme does not require exogenously added NAD+, although the cofactor is required for activity. It is therefore thought that NAD+ is tightly bound to the protein [PMID 12481102].
   enzyme: UDP-glucuronate decarboxylase, encoded by UXS3 (AT5G59290); inhibited by dTDP, Mn2+, UDP-α-D-xylose, UTP, Ca2+, dTTP; evidence: PMID 12481102, 15655675. Note: The Nicotiana tabacum UXS3 gene encodes a protein (AtUXS3) with UDP-glucuronate decarboxylase activity [PMID 12481102], involved in the conversion of UDP-glucuronate into UDP-xylose. Unlike AtUXS1 and AtUXS2, this enzyme does not possess a hydrophobic N-terminal domain thought to anchor the protein in endomembranes; the C-terminus moiety of the protein supposedly faces the lumen of endomembrane compartments [PMID 12481102]. AtUXS3 has a very high substrate specificity for UDP-GlcA. UDP-glucose, UDP-galactose, UDP-mannose, GDP-glucose, GDP-mannose and UDP-galacturonate were not used as substrates [PMID 12481102]. This enzyme does not require exogenously added NAD+, although the cofactor is required for activity. Moreover, the addition of NADH, NADPH or NADP+ failed to inhibit the activity of AtUXS3. It is therefore thought that NAD+ is tightly bound to the protein [PMID 12481102]. AtUXS3 has a broad pH range (pH 4.5 to 9.5) but is completely inactive at pH values below 3.2 (interestingly, at this pH, preincubation of the enzyme with NAD+ retains 60% of enzyme activity [PMID 12481102]). In addition, the enzyme also displays a broad temperature range: 22?C to 42?C. No activity was detected beyond 55?C.
   enzyme: UDP-D-apiose/UDP-D-xylose synthase 1, encoded by AXS1 (AT2G27860.1)
   follows step 1
6. UDP-α-D-xylose <=> UDP-β-L-arabinopyranose (EC 5.1.3.5)
   enzyme: UDP-arabinose 4-epimerase, encoded by AT5G44480, AT4G20460, AT3G28530, AT2G34850
   enzyme: Bifunctional UDP-glucose 4-epimerase and UDP-xylose 4-epimerase 3, encoded by UGE3 (AT1G63180.1)
   enzyme: UDP-D-xylose 4-epimerase, encoded by MUR4 (AT1G30620); evidence: PMID 15134748, 10517829, 12566589. Note: Arabidopsis thaliana plants defective in expression of the MUR4 gene display a 50% reduction in the monosaccharide L-arabinose in most organs and affects arabinose-containing pectic cell wall polysaccharides and arabinogalactan proteins [PMID 10517829]. The defect was shown to affect the de novo synthesis of activated UDP-L-arabinose from UDP-D-xylose. The protein purified from yeast Pichia pastoris extracts displays UDP-D-xylose 4-epimerase activity [PMID 12566589]. Interestingly, little difference in UDP-D-Xyl 4-epimerase activity could be detected between microsomal protein fractions of mutant mur4 and those of wild-type Arabidopsis [PMID 10517829]. This result was attributed to genetic redundancy [PMID 10517829].
7. UDP-α-D-glucose => H2O + UDP-4-dehydro-6-deoxy-α-D-glucose (EC 4.2.1.76)
   enzyme: UDP-glucose 4,6-dehydratase, encoded by RHM3 (AT3G14790); evidence: PMID 17190829, 14671019. Note: The Arabidopsis thaliana genome contains three similar genes that were named RHM1, RHM2 and RHM3. All three genes encode trifunctional proteins that catalyze the three reactions that are required to convert UDP-α-D-glucose to UDP-β-L-rhamnose: UDP-D-glucose 4,6-dehydratase; UDP-4-dehydro-6-deoxy-D-glucose 3,5-epimerase; and UDP-4-dehydro-L-rhamnose 4-reductase. Functional domain analysis showed that the N-terminal region of these proteins is responsible for the first activity, while the C-terminal region carries out the two following activities. Mutations in RHM2 resulted in mucilage defects in seeds, due to defficiency of rhamnogalactan. All three genes were expressed in protease-deficient Saccharomyces cerevisiae yeast cells, and assays performed with the cytoplasmic fraction of the recombinant yeast cells have shown that all three enzymes are trifunctional and catalyze all three functions [PMID 17190829]. Arabidopsis plants deficient in RHM2 contain only 35 to 45% of the wild type-content of rhamnose in their seed mucilage [PMID 14671019].
   enzyme: UDP-glucose 4,6-dehydratase, encoded by MUM4 (AT1G53500); evidence: PMID 11554483, 14701918, 15134748, 14671019. Note: Arabidopsis plants deficient in MUM4 only contain 35 to 45% of the wild type-content of rhamnose in their seed mucilage [PMID 14671019]. This enzyme, the gene of which has very high sequence similarity to bacterial rhamnose synthesis genes, is postulated to have UDP-4-keto-6-deoxy-D-glucose 3,5-epimerase-4-reductase activity and can catalyze the conversion of UDP-D-glucose into UDP-L-rhamnose. This observation is corroborated by the heterologous expression of a MUM4 paralog, RHM1, in E.coli which resulted in an enzyme fraction which converts UDP-D-glucose into a product that comigrates with rhamnose [PMID 14671019]. The enzyme has not been purified at the time of this review and further analysis is required to confirm its catalytic activity. MUM4 has two paralogs in Arabidopsis: RHM1 and RHM3.
   enzyme: UDP-glucose 4,6-dehydratase, encoded by RHM1 (AT1G78570); inhibited by UDP-β-L-rhamnose, UDP-α-D-xylose; evidence: PMID 16766693, 11554483. Note: The dehydratase domain of the Arabidopsis thaliana RHM1 gene was expressed in E. coli and shown to catalyze the conversion of UDP-α-D-glucose into UDP-4-dehydro-6-deoxy-α-D-glucose [PMID 16766693]. Although attempts were made at expressing the full length protein into E. coli, those failed. The RHM1 protein, along with its paralogs MUM4 and RHM3, have been postulated to be trifunctional protein catalyzing the reaction UDP-α-D-glucose + NADPH + H+ => UDP-β-L-rhamnose + NADP+ + H2O [PMID 11554483]; this remains speculative and has never been proven in vitro or in vivo. It is however said in the literature that RHM1 was shown to convert UDP-L-rhamnose (Link, B. and Reiter, W.-D., unpublished results in [PMID 16766693]). Mutant studies of RHM1 and its paralog however demonstrate that rhamnose biosynthesis is affected in those mutants [PMID 14671019, 16766693]. RHM1 belongs to a subclass of the NAD(P)-dependent short-chain dehydrogenase/reductase family of enzymes.
8. UDP-4-dehydro-6-deoxy-α-D-glucose <=> UDP-4-dehydro-β-L-rhamnose (EC 5.1.3)
   enzyme: UDP-4-dehydro-6-deoxy-α-D-glucose 3,5-epimerase, encoded by RHM3 (AT3G14790); evidence: PMID 17190829, 14671019. Note: The Arabidopsis thaliana genome contains three similar genes that were named RHM1, RHM2 and RHM3. All three genes encode trifunctional proteins that catalyze the three reactions that are required to convert UDP-α-D-glucose to UDP-β-L-rhamnose: UDP-D-glucose 4,6-dehydratase; UDP-4-dehydro-6-deoxy-D-glucose 3,5-epimerase; and UDP-4-dehydro-L-rhamnose 4-reductase. Functional domain analysis showed that the N-terminal region of these proteins is responsible for the first activity, while the C-terminal region carries out the two following activities. Mutations in RHM2 resulted in mucilage defects in seeds, due to defficiency of rhamnogalactan. All three genes were expressed in protease-deficient Saccharomyces cerevisiae yeast cells, and assays performed with the cytoplasmic fraction of the recombinant yeast cells have shown that all three enzymes are trifunctional and catalyze all three functions [PMID 17190829]. Arabidopsis plants deficient in RHM2 contain only 35 to 45% of the wild type-content of rhamnose in their seed mucilage [PMID 14671019].
   enzyme: UDP-4-dehydro-6-deoxy-α-D-glucose 3,5-epimerase, encoded by MUM4 (AT1G53500); evidence: PMID 11554483, 14701918, 15134748, 14671019. Note: Arabidopsis plants deficient in MUM4 only contain 35 to 45% of the wild type-content of rhamnose in their seed mucilage [PMID 14671019]. This enzyme, the gene of which has very high sequence similarity to bacterial rhamnose synthesis genes, is postulated to have UDP-4-keto-6-deoxy-D-glucose 3,5-epimerase-4-reductase activity and can catalyze the conversion of UDP-D-glucose into UDP-L-rhamnose. This observation is corroborated by the heterologous expression of a MUM4 paralog, RHM1, in E.coli which resulted in an enzyme fraction which converts UDP-D-glucose into a product that comigrates with rhamnose [PMID 14671019]. The enzyme has not been purified at the time of this review and further analysis is required to confirm its catalytic activity. MUM4 has two paralogs in Arabidopsis: RHM1 and RHM3.
   enzyme: UDP-4-dehydro-6-deoxy-α-D-glucose 3,5-epimerase, encoded by RHM1 (AT1G78570); evidence: PMID 16766693, 11554483. Note: The dehydratase domain of the Arabidopsis thaliana RHM1 gene was expressed in E. coli and shown to catalyze the conversion of UDP-α-D-glucose into UDP-4-dehydro-6-deoxy-α-D-glucose [PMID 16766693]. Although attempts were made at expressing the full length protein into E. coli, those failed. The RHM1 protein, along with its paralogs MUM4 and RHM3, have been postulated to be trifunctional protein catalyzing the reaction UDP-α-D-glucose + NADPH + H+ => UDP-β-L-rhamnose + NADP+ + H2O [PMID 11554483]; this remains speculative and has never been proven in vitro or in vivo. It is however said in the literature that RHM1 was shown to convert UDP-L-rhamnose (Link, B. and Reiter, W.-D., unpublished results in [PMID 16766693]). Mutant studies of RHM1 and its paralog however demonstrate that rhamnose biosynthesis is affected in those mutants [PMID 14671019, 16766693]. RHM1 belongs to a subclass of the NAD(P)-dependent short-chain dehydrogenase/reductase family of enzymes.
9. UDP-4-dehydro-β-L-rhamnose + NADPH + H+ => UDP-β-L-rhamnose + NADP+ (EC 1.1.1)
   enzyme: UDP4-dehydro-β-L-rhamnose 4-reductase, encoded by RHM3 (AT3G14790); evidence: PMID 17190829, 14671019. Note: The Arabidopsis thaliana genome contains three similar genes that were named RHM1, RHM2 and RHM3. All three genes encode trifunctional proteins that catalyze the three reactions that are required to convert UDP-α-D-glucose to UDP-β-L-rhamnose: UDP-D-glucose 4,6-dehydratase; UDP-4-dehydro-6-deoxy-D-glucose 3,5-epimerase; and UDP-4-dehydro-L-rhamnose 4-reductase. Functional domain analysis showed that the N-terminal region of these proteins is responsible for the first activity, while the C-terminal region carries out the two following activities. Mutations in RHM2 resulted in mucilage defects in seeds, due to defficiency of rhamnogalactan. All three genes were expressed in protease-deficient Saccharomyces cerevisiae yeast cells, and assays performed with the cytoplasmic fraction of the recombinant yeast cells have shown that all three enzymes are trifunctional and catalyze all three functions [PMID 17190829]. Arabidopsis plants deficient in RHM2 contain only 35 to 45% of the wild type-content of rhamnose in their seed mucilage [PMID 14671019].
   enzyme: UDP4-dehydro-β-L-rhamnose 4-reductase, encoded by MUM4 (AT1G53500); evidence: PMID 11554483, 14701918, 15134748, 14671019. Note: Arabidopsis plants deficient in MUM4 only contain 35 to 45% of the wild type-content of rhamnose in their seed mucilage [PMID 14671019]. This enzyme, the gene of which has very high sequence similarity to bacterial rhamnose synthesis genes, is postulated to have UDP-4-keto-6-deoxy-D-glucose 3,5-epimerase-4-reductase activity and can catalyze the conversion of UDP-D-glucose into UDP-L-rhamnose. This observation is corroborated by the heterologous expression of a MUM4 paralog, RHM1, in E.coli which resulted in an enzyme fraction which converts UDP-D-glucose into a product that comigrates with rhamnose [PMID 14671019]. The enzyme has not been purified at the time of this review and further analysis is required to confirm its catalytic activity. MUM4 has two paralogs in Arabidopsis: RHM1 and RHM3.
   enzyme: UDP4-dehydro-β-L-rhamnose 4-reductase, encoded by RHM1 (AT1G78570); evidence: PMID 16766693, 11554483. Note: The dehydratase domain of the Arabidopsis thaliana RHM1 gene was expressed in E. coli and shown to catalyze the conversion of UDP-α-D-glucose into UDP-4-dehydro-6-deoxy-α-D-glucose [PMID 16766693]. Although attempts were made at expressing the full length protein into E. coli, those failed. The RHM1 protein, along with its paralogs MUM4 and RHM3, have been postulated to be trifunctional protein catalyzing the reaction UDP-α-D-glucose + NADPH + H+ => UDP-β-L-rhamnose + NADP+ + H2O [PMID 11554483]; this remains speculative and has never been proven in vitro or in vivo. It is however said in the literature that RHM1 was shown to convert UDP-L-rhamnose (Link, B. and Reiter, W.-D., unpublished results in [PMID 16766693]). Mutant studies of RHM1 and its paralog however demonstrate that rhamnose biosynthesis is affected in those mutants [PMID 14671019, 16766693]. RHM1 belongs to a subclass of the NAD(P)-dependent short-chain dehydrogenase/reductase family of enzymes.

Genes (35): UGD3, AT3G01010, UGD2, UGD1, UDG4, UGE1, UGE3, AT3G28530, GALK, AXS1, GAE6, GAE5, GAE2, GAE1, GAE3, UXS4, UXS5, UXS1, AT2G28755, UXS3, UXS6, AXS2, DUR, AT4G20460, MUR4, MEE25, RHM3, MUM4, RHM1, NRS/ER, UGE2, RHD1, UGE5, AUD1, GAE4

Pathway name: UDP-sugars interconversion

Identifier: PWY-5114
Pathway class: Interconversions; UDP-sugar Biosynthesis
Sub-pathways: UDP-α-D-glucuronate biosynthesis (from UDP-glucose); UDP-α-D-galactose biosynthesis; UDP-D-apiose biosynthesis (from UDP-D-glucuronate); UDP-α-D-galacturonate biosynthesis I (from UDP-D-glucuronate); UDP-α-D-xylose biosynthesis; UDP-β-L-arabinose biosynthesis I (from UDP-α-D-xylose); UDP-β-L-rhamnose biosynthesis
Linked pathways: UDP-α-D-glucose -> UDP-α-D-glucose biosynthesis; UDP-β-L-arabinopyranose -> UDP-β-L-arabinose biosynthesis II (from β-L-arabinose); UDP-α-D-galacturonate -> UDP-α-D-galacturonate biosynthesis II (from D-galacturonate)
